Biosynthesis of GE81112 in Streptomyces sp. L-49973

Organism: Streptomyces sp. L-49973 (NCBI taxon 762837)
Biosynthetic class: NRPS, Type I
Locus: FN821996.1
Annotation: completeness unknown, quality questionable.

Compounds
GE81112: C24H35ClN10O10, 658.2226 Da; SMILES NC(=O)OCC(O)CC(NC(=O)C1NCCCC1O)C(=O)NC(CC1=CN=C(N)N1)C(=O)NC(C(O)C1=NC=C(Cl)N1)C(O)=O; bioactivity: antibacterial; database ids npatlas:NPA03664

Genes, in cluster order
CBL93707.1 (334 aa, - strand): partitioning binding protein
CBL93708.1 (501 aa, - strand): hypothetical protein
CBL93709.1 (475 aa, - strand): hypothetical protein
CBL93710.1 (1202 aa, - strand): hypothetical protein
CBL93711.1 (1237 aa, - strand): Serine/threonine kinase. predicted role: regulatory; domains Pkinase
getA (CBL93712.1; 283 aa, + strand): Thioesterase. predicted role: biosynthetic, additional; domain order Thioesterase
getB (CBL93713.1; 563 aa, + strand): ABC multidrug transporter. predicted role: transport
getC (CBL93714.1; 595 aa, + strand): ABC multidrug transporter. predicted role: transport
getD (CBL93715.1; 401 aa, + strand): cyclodeaminase. predicted role: biosynthetic, additional
getE (CBL93716.1; 517 aa, + strand): NRPS A-domain. predicted role: biosynthetic, additional; domain order AMP-binding
getF (CBL93717.1; 363 aa, - strand): putative pipecolic acid hydroxylase
getH (CBL93718.1; 2403 aa, + strand): NRPS didomain PCP-C. predicted role: biosynthetic; domain order AMP-binding - PCP - Condensation_LCL - AMP-binding - PCP - Condensation_LCL
getI (CBL93719.1; 345 aa, + strand): putative 2-oxoglutarate/FeII oxygenase. predicted role: biosynthetic, additional; domain order TauD
getJ (CBL93720.1; 819 aa, - strand): NRPS didomain PCP-A. predicted role: biosynthetic, additional; domain order AMP-binding - PCP
getK (CBL93721.1; 434 aa, - strand): putative GTP-binding protein
getL (CBL93722.1; 584 aa, - strand): Halogenase. predicted role: biosynthetic, additional; domains Trp_halogenase
getM (CBL93723.1; 616 aa, - strand): NRPS didomain A-PCP. predicted role: biosynthetic, additional; domain order AMP-binding - PCP
thioesterase (CBL93724.1; 287 aa, - strand): GetN. predicted role: biosynthetic, additional; domain order Thioesterase
CBL93725.1 (314 aa, + strand): 3-oxoacid CoA-transferase
CBL93726.1 (259 aa, + strand): Protocatechuate 3,4-dioxygenase alpha subunit
CBL93727.1 (195 aa, + strand): Protocatechuate 3,4-dioxygenase beta subunit
CBL93728.1 (487 aa, + strand): 3-carboxymuconate cycloisomerase. predicted role: biosynthetic, additional
CBL93729.1 (259 aa, + strand): Deoxyribose-phosphate aldolase. predicted role: biosynthetic, additional; domains PF00561
CBL93730.1 (1193 aa, - strand): NRPS. predicted role: biosynthetic; domain order PP-binding - Condensation_LCL - AMP-binding - PCP
CBL93731.1 (817 aa, - strand): NRPS. predicted role: biosynthetic, additional; domain order Condensation_LCL
CBL93732.1 (284 aa, - strand): putative GTPase
CBL93733.1 (423 aa, + strand): hypothetical protein
CBL93734.1 (485 aa, + strand): Integrin like protein

Assembly line
Modules named Unk have no recorded position, so they may be out of order or listed twice.
Module Unk01 on getE (NRPS type1): adenylation selecting 3S-hydroxypipecolic acid, pipecolic acid, D-pipecolic acid, proline [ATP-PPi exchange assay; Structure-based inference]
Module Unk02 on getH (NRPS type1): adenylation selecting 5R-hydroxy-2S-aminopentanoic acid, ornithine [ATP-PPi exchange assay; Structure-based inference]
Module Unk03 on getH (NRPS type1): adenylation selecting histidine [ATP-PPi exchange assay; Structure-based inference]
Module Unk04 on getJ (NRPS type1): adenylation selecting 3S-hydroxy-6-chlorohistidine, histidine [ATP-PPi exchange assay; Structure-based inference]
Module Unk05 on getM (NRPS type1): adenylation selecting histidine [ATP-PPi exchange assay; Structure-based inference]
Module Unk06 on CBL93730.1 (NRPS type1): adenylation selecting histidine [ATP-PPi exchange assay; Structure-based inference]

References: PMID 20710026